Caption: Targeting of the hepatocyte growth factor (HGF)/MET pathway. HGF-dependent activation of the MET pathway can be disrupted through extracellular therapies that interfere with HGF binding to MET. Intracellular approaches can inhibit HGF-dependent and -independent mechanisms that lead to phosphorylation of MET kinase substrates.
Paper: MET As a Possible Target for Non–Small-Cell Lung Cancer. Ahad A. Sadiq, et al. J Clin Oncol. 2013 Mar 10;31(8):1089-1096. PMC3589702, F2
Pathway figure: Targeting of the hepatocyte growth factor (HGF)/MET pathway
